One subsystem of Bordbar2011_TissueSpecific-Adipocyte_MetabolicNetwork (BioModels MODEL1111070000), a genome-scale metabolic model of Homo sapiens: 1 reaction and 3 genes.

reaction | equation | compartment | EC | gene rule | PMID
glutamine synthetase | ATP + L-Glutamate + Ammonium → ADP + L-Glutamine + H+ + Phosphate | cytoplasm | 6.3.1.2 | NM_001033056.1 or NM_002065.4 or NM_001033044.1 | -

Genes: NM_001033056.1, NM_002065.4, NM_001033044.1

Subsystem: Glutamine Metabolism